Alternate Carbon source in Escherichia coli str. K-12 substr. W3110
Subsystem of iEC1372_W3110, a genome-scale metabolic model of Escherichia coli str. K-12 substr. W3110. It holds 2 reactions and 1 gene.
The model file names no subsystems; reactions are grouped by the subsystem or pathway that their identifiers have in BiGG, VMH, KEGG or MetaCyc, so a group may be only a fragment of its pathway.

- N Acetyl D galactosamine 6 phosphate + H2O -> D Galactosamine 6 phosphate + Ammonium in the cytosol. D Galactosamine 6 phosphate isomerase, encoded by Y7U_RS16275. MetaNetX MNXR95236.
- D Galactosamine 6 phosphate + H2O -> Ammonium + D-Tagatose 6-phosphate in the cytosol. N Acetyl D Galactosamine 6 phosphate isomerase (EC 5.3.1.-), encoded by Y7U_RS16275. Rhea 47683, 47681; KEGG R08365; MetaNetX MNXR99931.